Relations of Homo sapiens DHCR7 in Recon X, through Pathway Commons
Pathway Commons derived these pairs by rule from the database's reactions. Any PMIDs belong to those reactions, and may not test the pair.

DHCR7 catalyses a step that follows the step catalysed by SC5D [PMID 3997841, 9291139, 9465114, 9634533, 9653161, 9683613 and 9 more].
DHCR7 catalyses a step that precedes the step catalysed by CH25H [PMID 9465114, 9634533, 9653161, 9683613, 9852097, 15670717]; CYP46A1 [PMID 9465114, 10377398, 11969205, 14404284, 14640697, 15670717 and 3 more]; CYP7A1 [PMID 1175606, 2384150, 7925343, 9465114, 9634533, 9653161 and 11 more]; DHCR24 [PMID 6833883, 9291139, 9465114, 10329655, 11519011, 11969204 and 5 more]; SOAT1 [PMID 8049197, 8407899, 9020103, 9465114, 9634533, 9653161 and 11 more]; STS [PMID 1606923, 10049998, 15670717].
DHCR7 controls consumption of 7-dehydrodesmosterol [PMID 9291139, 9465114, 10329655, 11111101, 11969204]; cholesta-5,7-dien-3beta-ol [PMID 9465114, 9634533, 9653161, 9683613, 14404284, 15670717 and 2 more]; desmosterol [PMID 11111101, 16446309].
DHCR7 controls production of 7-dehydrodesmosterol [PMID 11111101]; cholesterol [PMID 9465114, 9634533, 9653161, 9683613, 14404284, 15670717 and 3 more]; desmosterol [PMID 9291139, 9465114, 10329655, 11111101, 11969204].